Automatic matches of the figure's words to Homo sapiens gene names (unchecked): EGF, HGF, BRAF, SPRY2, DUSP6, EIF4E

Caption: Ligand stimulation of ERK and PI3K signaling in BRAFV600E melanomas. In untreated melanomas, there is low signalability. However, hours after the ERK pathway is inhibited, the transduction of the signal is markedly potentiated (restored signalability). The induction of signalability could be blocked with the addition of an HER kinase inhibitor, such as neratinib ().
Paper: Adaptive resistance to targeted therapies in cancer. Rafael Rosell, et al. Transl Lung Cancer Res. 2013 Jun;2(3):152-159. PMC4367602, F2
Pathway figure: Ligand stimulation of ERK and PI3K signaling in BRAFV600E melanomas
